EC 1.1.1.B40: 11beta-hydroxysteroid dehydrogenase (NAD+) (BRENDA) (part 4 of 5)
Reaction: an 11beta-hydroxysteroid + NAD+ = an 11-oxosteroid + NADH + H+

Specific activity:
- determination of activity of isozyme 11beta-HSD2 in ovarian cancer, overview; Homo sapiens [Temkin 2006]
- isozyme 11beta-HSD2 activity and plasma corticosterone are determined in toads from pre- (PR), post- (P), and reproductive (R) periods, activity is highest in P period, overview; Rhinella arenarum [Denari 2005]
- isozyme activity in testicular tissue and glucocorticoid concentration, overview; isozyme activity in testicular tissue and glucocorticoid concentration, overview; Sus scrofa [Claus 2005]
- isozyme expression, and isozyme and cofactor specific activities in kidney microsomes, overview; Rattus norvegicus [Gomez-Sanchez 2003b]
- splanchnic, visceral, and hepatic net cortisol balance, cortisol uptake, and cortisol production, overview; Canis lupus familiaris [Basu 2006]
- the intrinsic activities of squirrel monkey and human enzyme are similar; Saimiri [Sadosky 2008]

Function:
- species-specific differences of rat and human placental 11beta-HSD2 steroid turnover, species-specific expression of corticotropin-releasing hormone and steroids in human and rat term placenta; Rattus norvegicus, Homo sapiens [Heussner 2016]
- physiological function (11beta-hydroxysteroid dehydrogenase type 1 (11HSD1) is an enzyme that regulates the conversion of glucocorticoids from inactive to active form. Expression of expression of glucocorticoid and mineralocorticoid receptors and 11beta-hydroxysteroid dehydrogenase type 1 determines the sensitivity of the hippocampus to glucocorticoids, which mediate the feedbac inhibition of the hypothalamus-pituitary-adrenal axis during stress response via the hippocampus. Depending on the strain, stress stimulates 11HSD1 in the ventral hippocampus, which is known to be involved in stress and emotion reactions whereas independent of strain, stress inhibits the glucorticoid receptor in the dorsal hippocampus, which is predominantly involved in cognitive functions. F344 rats may amplify the hippocampal glucocorticoid signal more effectively than the stressed Wistar and Lewis rats, or the positive effect of stressful stimuli on 11HSD1 requires a longer stress exposure in the Wistar and Lewis Rattus strains); Rattus norvegicus [Ergang 2014]
- physiological function (the action of cortisol on the human feto-placental unit is regulated by 11beta-hydroxysteroid dehydrogenase type 2 (11beta-HSD2/HSD11B2) that converts cortisol into inactive cortisone. The mRNA expression of HSD11B2 correlates with indirect and direct cortisol turnover rates in C-section placentas only. In contrast to C-sections, corticotropin-releasing hormone, cortisol and cortisone levels are significantly increased in placental samples following spontaneous birth); Homo sapiens [Huebner 2021]
- physiological function (the enzyme plays a key role in fetal development. p38 MAPK is a positive regulator of placental 11beta-HSD2, p38 MAPK upregulates placental 11b-HSD2 by increasing the half-life of 11beta-HSD2 mRNA. Also ERK1/2 signaling is involved in regulation of placental 11beta-HSD2, ERK1/2 inhibitor U0126 induces the enzyme expression in trophoblasts. siRNA-mediated knockdown of ERK1/2 expression leads to a similar increase in levels of 11beta-HSD2 protein, as seen in cells treated with the ERK1/2 pharmacological inhibitor); Homo sapiens [Guan 2013]
- physiological function (the placenta acts as a master regulator for the fetal environment, mediating intrauterine exposures to stress through the activity of genes regulating glucocorticoids, including the 11beta-hydroxysteroid dehydrogenase (HSD11B) type 1 and 2 genes, variation in the genes are associated with infant birth weight. A significant association between methylation at a single CpG site within HSD11B1 and being born large for gestational age is detected. Correlations between methylation and gene expression. Methylation at a single CpG site within HSD11B1 is associated with infant birth weight, and that methylation at several different sites is correlated with gene expression. There is no sex-specific role of methylation in infant birth weight in either time points in pregnancy); Homo sapiens [Green 2015]
- physiological function (the placenta acts as a master regulator for the fetal environment, mediating intrauterine exposures to stress through the activity of genes regulating glucocorticoids, including the 11beta-hydroxysteroid dehydrogenase (HSD11B) type 1 and 2 genes, variation in the genes are associated with infant birth weight. Correlations between methylation and gene expression, including sex-specific transcriptional regulation of HSD11B2); Homo sapiens [Green 2015]
- physiological function (the placental enzyme 11beta-hydroxysteroid dehydrogenase type 2 (11b-HSD2) shields the fetus from maternal glucocorticoid excess by catalyzing the conversion of these hormones into biologically inactive derivatives); Homo sapiens [Heussner 2016]
- physiological function (the placental enzyme 11beta-hydroxysteroid dehydrogenase type 2 (11beta-HSD2) shields the fetus from maternal glucocorticoid excess by catalyzing the conversion of these hormones into biologically inactive derivatives); Rattus norvegicus [Heussner 2016]

Expression:
- expression of placental 11beta-HSD2 is regulated at both transcriptional and posttranscriptional levels. JNK inhibitor SP600125 has no effect on 11beta-HSD2 isozyme expression; Homo sapiens [Guan 2013]
- isozyme expression analysis; Sus scrofa [Claus 2005]
- up-regulated (11HSD1 expression is increased by stress in the hippocampus, i.e. in the limbic structure that is activated by stress, effect of stress on the expression of 11HSD1 in the ventral and dorsal region of the CA1 hippocampus in three different rat strains with diverse responses to stress: Fisher 344, Lewis and Wistar. Stress stimulates 11HSD1 in the ventral but not dorsal CA1 hippocampus of Fisher 344 but not Lewis or Wistar rats); Rattus norvegicus [Ergang 2014]
- up-regulated (p38 MAPK enhances placental 11beta-HSD2 expression by a posttranscriptional mechanism. ERK1/2 inhibitor U0126 induces the enzyme expression in trophoblasts. siRNA-mediated knockdown of ERK1/2 expression leads to a similar increase in levels of 11beta-HSD2 protein, as seen in cells treated with the ERK1/2 pharmacological inhibitor); Homo sapiens [Guan 2013]

Localisation:
- subcellular localization of isozyme 11beta-HSD2, overview, isozyme 11beta-HSD2 activity and plasma corticosterone are determined in toads from pre- (PR), post- (P), and reproductive (R) periods, overview; Rhinella arenarum [Denari 2005]
- endoplasmic reticulum; Felis catus [Schipper 2004]
- microsome; Homo sapiens, Sus scrofa, Mus musculus, Rattus norvegicus [Garbrecht 2006, Honda 2008, Hong 2009, Zhao 2010, Xu 2009, Zhang 2010, Heussner 2016, Huebner 2021]
- microsome (11beta-HSD2); Mus musculus [Hong 2009]
- microsome (1beta-hydroxysteroid dehydrogenase 2 activity in suirrel monkey kidney microsomes is 3- to 7-times higher than that seen in microsomes from pig or rabbit. Enzyme protein is 4- to 9-times greater in suirrel monkey kidney microsomes than in microsomes from pig or rabbit); Sus scrofa, Saimiri, Oryctolagus cuniculus [Sadosky 2008]
- microsome (isozyme 11beta-HSD2); Rhinella arenarum [Denari 2005]
- mitochondrion (isozyme 11beta-HSD2); Rhinella arenarum [Denari 2005]

Source tissue:
- isozyme 11beta-HSD1 expression is about 30% reduced in castrated male rats, while expression of isozyme 11beta-HSD2 is increased, overview; Rattus norvegicus [Gomez-Sanchez 2003b]
- isozyme 11beta-HSD2 expression is highly reduced in proliferating cells; Rattus norvegicus [Groyer 2006]
- isozyme 11beta-HSD2activity and plasma corticosterone are determined in toads from pre- (PR), post- (P), and reproductive (R) periods, activity is highest in P period, overview; Rhinella arenarum [Denari 2005]
- low expression in liver, ovary, prostate gland, and testis; Homo sapiens [Ohshima 2005]
- normotensive persons and patients with low renin hypertension, LREH, expression and activity of isozyme 11beta-HSD2; Homo sapiens [Carvajal 2005]
- adenocarcinoma cell (rectum, sigmoid colon); Homo sapiens [Zbankova 2004]
- adipocyte; Canis lupus familiaris [Basu 2006]
- adipose tissue; Mus musculus, Homo sapiens [Chapman 2009]
- adipose tissue (high-fat fed animals overexpress 11beta-hydroxysteroid dehydrogenase type 2 in subcutaneous but not in retroperitoneal fat. Enzyme mRNA levels strongly correlate in both tissues with different parameters related to obesity, such as body weight, adiposity, and insulin resistance); Rattus norvegicus [Milagro 2007]
- adrenal gland; Homo sapiens, Ovis aries [Ohshima 2005, Latif 2005]
- aorta; Rattus norvegicus [Gong 2008b]
- aortic smooth muscle cell; Mus musculus, Homo sapiens [Chapman 2009]
- brain (11HSD1 is highly expressed in various brain structures, including the hippocampus); Rattus norvegicus [Ergang 2014]
- brain (11beta-HSD2 in the adult brain is thought to protect mineralocorticoid receptors from inactivation by corticosterone); Mus musculus, Rattus norvegicus [Holmes 2003]
- brain (almost no expression and activity); Gallus gallus [Klusonova 2008]
- bulbourethral gland; Sus scrofa [Sharp 2009]
- bulbourethral gland (pronounced 11beta-hydroxysteroid dehydrogenase activity in presence of NADP+ and NAD+); Sus scrofa [Sharp 2007]
- Caco-2 cell; Homo sapiens [Kim 2010]
- Caco-2 cell (colon epithelial cell line, isozyme HSD2); Homo sapiens [Garbrecht 2006]
- caput epididymis; Sus scrofa [Sharp 2009]
- caput epididymis (pronounced 11beta-hydroxysteroid dehydrogenase activity in presence of NADP+ and NAD+); Sus scrofa [Sharp 2007]
- cardiomyocyte; Rattus norvegicus [Mazancova 2005]
- cauda epididymis (presence of 11beta-hydroxysteroid dehydrogenase mRNA transcripts and protein in all tissues of the reproductive tract examined, but cortison-cortisol interconversion is undetectable in the corpus and cauda epididymides, vas deferens, vesicular and prostate glands); Sus scrofa [Sharp 2007]
- cerebellum; Mus musculus, Rattus norvegicus [Holmes 2003]
- collecting duct (aldosterone-sensitive, NAD+ specificity); Rattus norvegicus [Alfaidy 1995]
- colon; Homo sapiens, Mus musculus [Albiston 1994, Chapman 2009]
- colon (high level of expression and activity); Gallus gallus [Klusonova 2008]
- corpus cavernosum (of the penis); Rattus norvegicus [Waddell 2003]
- corpus epididymis (presence of 11beta-hydroxysteroid dehydrogenase mRNA transcripts and protein in all tissues of the reproductive tract examined, but cortison-cortisol interconversion is undetectable in the corpus and cauda epididymides, vas deferens, vesicular and prostate glands); Sus scrofa [Sharp 2007]
- corpus luteum (expression of mRNA for 11beta-hydroxysteroid dehydrogenase type 1, 11beta-hydroxysteroid dehydrogenase type 2 and for glucocorticoid receptor during the estrous cycle. Level of 11beta-hydroxysteroid dehydrogenase type 1 mRNA is higher at the regressed state than at the other stages, whereas level of 11beta-hydroxysteroid dehydrogenase type 2 mRNA is lower at the regressed stage than at the other stages); Sus scrofa [Sakumoto 2008]
- epididymis (epithelium); Rattus norvegicus [Waddell 2003]
- glomerular endothelial cell (isoform 11beta-HSD1 is clearly expressed while isoform 11beta-HSD2 is much less prominent, 11beta-HSD1 protein expression predominates in endothelial cells and varies during periods of growth); Rattus norvegicus, Bos taurus [Gong 2008b]
- gonad; Homo sapiens [Ohshima 2005]
- granulosa cell; Mus musculus, Homo sapiens [Chapman 2009]
- granulosa cell (luteinizing granulosa cell); Homo sapiens [Chandras 2007]
- heart (of normotensive and hypertensive rats, the latter are hyperthrophied and fibrotic and have structural alterations in the coronary circulation, expression of isozymes 11beta-HSD1 and 11beta-HSD2, overview); Rattus norvegicus [Mazancova 2005]
- hepatocyte (primary); Canis lupus familiaris [Basu 2006]
- hippocampus; Mus musculus, Rattus norvegicus [Holmes 2003, Ergang 2014]
- hippocampus (of animals that received betamethasone as a fetus, or whose mothers received betamethasone during pregnancy. Adult animals demonstrate increased mineralocorticoid and 11beta-HSD2 mRNA levels); Ovis aries [Sloboda 2008]
- HUVEC cell; Homo sapiens [Gong 2008b]
- kidney; Ovis aries aries, Rattus norvegicus, Oryctolagus cuniculus, Felis catus, Homo sapiens, Ovis aries, Sus scrofa, Saimiri, Mus musculus, Bos taurus [Latif 1997, Alfaidy 1995, Monder 1993, Naray-Fejes-Toth 1993, Schipper 2004, Zallocchi 2004, Ohshima 2005, Latif 2005, Sadosky 2008, Hong 2009, Zhao 2010, Chen 2009, Sharp 2009, Gong 2008b]
- kidney (11betaHSD2 mRNA and protein expression increases significantly after treatment with estradiol; renal 11beta-HSD1 mRNA and protein expression decrease to very low levels after estradiol treatment); Rattus norvegicus [Gomez-Sanchez 2003a]
- kidney (cortex); Cavia porcellus [Zhang 1994]
- kidney (high level of expression and activity); Gallus gallus [Klusonova 2008]
- kidney (highly expressed); Homo sapiens [Albiston 1994]
- kidney (isozyme expression patterns, overview); Rattus norvegicus [Gomez-Sanchez 2003b]
- kidney (similar amounts of protein for both isoform 11beta-HSD1 and 11beta-HSD2. 11beta-HSD1 functions as a dehydrogenase with no significant reverse reductase activity and colocalizes with cyclooxygenase COX-2 in proximal tubule cells. No colocalization of COX-2 with isoform 11beta-HSD2 in cortical collecting duct); Homo sapiens [Gong 2008a]
- LbetaT2 cell (11beta-HSD2, but not 11beta-HSD1, is strongly expressed in LbetaT2 cells); Mus musculus [Hong 2009]
- Leydig cell (of neonatal pig. High expression of 11beta-hydroxysteroid dehydrogenase type 2 mRNA, resulting in oxidation from cortisol to cortison, with no detection of the reduction reaction. Activity of type 2 enzyme is higher than the oxidation activity of the type 1 enzyme); Sus scrofa [Honda 2008]
- liver; Rattus norvegicus, Canis lupus familiaris, Mus musculus, Sus scrofa, Homo sapiens [Monder 1993, Arampatzis 2005, Hong 2009, Sharp 2009, Chapman 2009]
- liver (almost no expression and activity); Gallus gallus [Klusonova 2008]
- liver (hepatic artery, portal vein, and hepatic vein, local cortisol concentrations, overview); Canis lupus familiaris [Basu 2006]
- lung; Mus musculus, Homo sapiens [Chapman 2009]
- lung (adult and fetal lung and cultured fetal lung explant contain similar amounts of isoform HSD2 mRNA. Higher levels of HSD2 protein are detected in fetal lung tissue than in adult lung, with expression being restricted to a subset of epithelial cells in the fetal lung tissue. Differentiated fetal lung explants express higher levels of enzyme protein than undifferentiated explants); Homo sapiens [Garbrecht 2007]
- lung (adult and fetal, isozymes HSD1 and HSD2); Homo sapiens [Garbrecht 2006]
- lung (fetal, adult); Rattus norvegicus [Hundertmark 1993]
- lymph node (peripheral lymph nodes and mesenteric lymph nodes); Mus musculus [Chapman 2009]
- male urethra; Sus scrofa [Sharp 2009]
- MCF-7 cell; Homo sapiens [Kim 2010]
- MG-63 cell; Mus musculus, Homo sapiens [Chapman 2009]
- myometrium; Rattus norvegicus [Burton 2002]
- NCI-H441 cell (lung epithelial cell line, isozymes HSD1 and HSD2); Homo sapiens [Garbrecht 2006]
- neocortex; Mus musculus, Rattus norvegicus [Holmes 2003]
- ovarian cancer cell (expression and activity of isozyme 11beta-HSD2 in probes of seven different women with ovarian cancer of different types, overview); Homo sapiens [Temkin 2006]
- ovary; Homo sapiens [Albiston 1994]
- ovary (low level of expression and activity); Gallus gallus [Klusonova 2008]
- ovary (surface epithelium); Homo sapiens [Temkin 2006]
- oviduct (high level of expression and activity); Gallus gallus [Klusonova 2008]
- pancreas (highly expressed); Homo sapiens [Albiston 1994]
- placenta; Homo sapiens, Rattus norvegicus [Guan 2013, Green 2015, Heussner 2016, Huebner 2021]
- placenta (almost exclusively isozyme 11beta-HSD2); Homo sapiens [Kossintseva 2006]
- placenta (constitutes an important barrier for 11-OH steroids during pregnancy between maternal and fetal organism, presence of two isoforms); Homo sapiens [Blum  1995]
- placenta (highly expressed); Homo sapiens [Albiston 1994]
- placenta (the 11beta-HSD2 expression and activity is 7-8fold higher compared to 11beta-HSD1 in the chorionic plate of small gestational age placentas); Homo sapiens [Mericq 2009]
- placenta (two forms present, one NAD-specific the other NADP+-dependent); Homo sapiens [Lakshim 1993]
- prostate gland; Homo sapiens, Sus scrofa [Albiston 1994, Sharp 2009]
- prostate gland (presence of 11beta-hydroxysteroid dehydrogenase mRNA transcripts and protein in all tissues of the reproductive tract examined, but cortison-cortisol interconversion is undetectable in the corpus and cauda epididymides, vas deferens, vesicular and prostate glands); Sus scrofa [Sharp 2007]
- RCCD-2 cell (renal cortical collecting duct cell line); Rattus norvegicus [Balazs 2008]
- reproductive system; Sus scrofa [Sharp 2009]
- Schwann cell (mainly isozyme 11beta-HSD2, the concentration of isozyme 11beta-HSD1 is 10-100fold lower, expression analysis, isozyme 11beta-HSD2 shows strong expression and activity in quiescent cells); Rattus norvegicus [Groyer 2006]
- skeletal muscle (at baseline, mRNA levels are similar in diabetic and control sugjects for 11beta-HSD1, 11beta-HSD2, and hexose-6-phosphate dehydrogenase. 11beta-HSD1 activity is reduced in diabetic subjects, while 11beta-HSD2 activity is increased. After application of dexamethasone, 11beta-HSD1 mRNA increases in both groups, whereas 11beta-HSD2 mRNA decreases. 11beta-HSD1 activity increases in diabetic subjects, but not in controls, whereas 11beta-HSD2 activity does not change in either group; mRNA levels are similar in diabetic and control subjects for 11beta-hydroxysteroid dehydrogenase 1 and 11beta-hydroxysteroid dehydrogenase 2. 11beta-Hydroxysteroid dehydrogenase 2-activity is higher in diabetic patients. After treatment with dexamethasone, 11beta-hydroxysteroid dehydrogenase 1-mRNA increases in both groups, whereas 11beta-hydroxysteroid dehydrogenase 2-mRNA decreases. 11beta-Hydroxysteroid dehydrogenase 1-activity increases in diabetic patients, but not in control, whereas 11beta-hydroxysteroid dehydrogenase 2-activity does not change in either group); Homo sapiens [Jang 2007]
- small intestine; Homo sapiens [Albiston 1994]
- small intestine (high level of expression and activity); Gallus gallus [Klusonova 2008]
- spleen (low levels of mRNA); Homo sapiens [Albiston 1994]
- testis; Mus musculus, Sus scrofa [Hong 2009, Sharp 2009]
- testis (almost no expression and activity); Gallus gallus [Klusonova 2008]
- testis (immature); Anguilla japonica [Ozaki 2006]
- testis (isozyme 11beta-HSD2); Rhinella arenarum [Denari 2005]
- testis (isozyme expression analysis); Sus scrofa [Claus 2005]
- testis (low levels of mRNA); Homo sapiens [Albiston 1994]
- testis (of neonatal pig); Sus scrofa [Honda 2008]
- testis (pronounced 11beta-hydroxysteroid dehydrogenase activity in presence of NADP+ and NAD+); Sus scrofa [Sharp 2007]
- trophoblast (placental trophoblast cells); Homo sapiens [Guan 2013]
- umbilical vein endothelial cell (isoform 11beta-HSD1 is clearly expressed while isoform 11beta-HSD2 is much less prominent, 11beta-HSD1 protein expression predominates in endothelial cells and varies during periods of growth); Homo sapiens [Gong 2008b]
- urethra (NAD+-dependent 11beta-hydroxysteroid dehydrogenase activity); Sus scrofa [Sharp 2007]
- uterus; Rattus norvegicus [Burton 2002]
- vas deferens; Sus scrofa [Sharp 2009]
- vas deferens (presence of 11beta-hydroxysteroid dehydrogenase mRNA transcripts and protein in all tissues of the reproductive tract examined, but cortison-cortisol interconversion is undetectable in the corpus and cauda epididymides, vas deferens, vesicular and prostate glands); Sus scrofa [Sharp 2007]
- vascular endothelial cell; Homo sapiens, Rattus norvegicus, Bos taurus [Gong 2008b]
- vesicular gland; Sus scrofa [Sharp 2009]
- vesicular gland (presence of 11beta-hydroxysteroid dehydrogenase mRNA transcripts and protein in all tissues of the reproductive tract examined, but cortison-cortisol interconversion is undetectable in the corpus and cauda epididymides, vas deferens, vesicular and prostate glands); Sus scrofa [Sharp 2007]
- viscus (splanchnic activity); Canis lupus familiaris [Basu 2006]

References:
[Latif 1997] Latif, S.A.; Sheff, M.F.; Ribeiro, C.E.; Morris, D.J. Selective inhibition of sheep kidney 11beta-hydroxysteroid dehydrogenase isoform 2 activity by 5alpha-reduced (but not 5beta) derivates of adrenocorticosteroids (1997), Steroids, 62, 230-237.
[Alfaidy 1995] Alfaidy, N.; Blot-Chabaud, M.; Robic, D.; Kenouch, S.; Bourbouze, R.; Bonvalet, J.P.; Farman, N. Characteristics and regulation of 11beta-hydroxysteroid dehydrogenase of proximal and distal nephron (1995), Biochim. Biophys. Acta, 1243, 461-468.
[Blum  1995] Blum , S.; Buhler, H. Characterization of human placental 11beta-hydroxysteroid dehydrogenase, a key enzyme of cortocosteroid metabolism (1995), Cell. Physiol. Biochem., 5, 167-175.
[Albiston 1994] Albiston, A.L.; Obeyesekere, V.R.; Smith, R.E.; Krozowski, Z.S. Cloning and tissue distribution of the human 11beta-hydroxysteroid dehydrogenase type 2 enzyme (1994), Mol. Cell. Endocrinol., 105, R11-R17.
[Zhang 1994] Zhang, Y.D.; Lorenzo, B.; Reidenberg, M.M. Inhibition of 11beta-hydroxysteroid dehydrogenase obtained from guinea pig kidney by furosemide, naringenin and some other compounds (1994), J. Steroid Biochem. Mol. Biol., 49, 81-85.
[Lakshim 1993] Lakshim, V.; Nath, N.; Muneyyirci-Delale, O. Characterization of 11beta-hydroxysteroid dehydrogenase of human placenta: Evidence for the existence of two species of 11beta-hydroxysteroid dehydrogenases (1993), J. Steroid Biochem. Mol. Biol., 45, 391-397.
[Monder 1993] Monder, C. The forms and functions of 11beta-hydroxysteroid dehydrogenase (1993), J. Steroid Biochem. Mol. Biol., 45, 161-165.
[Naray-Fejes-Toth 1993] Naray-Fejes-Toth, A.; Rusvai, E.; Denault, D.L.; Germain, D.L.St.; Fejes-Toth, G. Expression and characterization of a new species of 11beta-hydroxysteroid dehydrogenase in Xenopus oocytes (1993), Am. J. Physiol., 265, F896-900.
[Hundertmark 1993] Hundertmark, S.; Ragosch, V.; Schein, B.; Buhler, H.; Fromm, M.; Lorenz, U.; Weitzel, H.K. 11-beta-Hydroxysteroid dehydrogenase of rat lung: Enzyme kinetic, oxidase-reductase ration, electrolyte and trace element dependence (1993), Enzyme Protein, 47, 83-91.
[Gomez-Sanchez 2003a] Gomez-Sanchez, E.P.; Ganjam, V.; Chen, Y.J.; Liu, Y.; Zhou, M.Y.; Toroslu, C.; Romero, D.G.; Hughson, M.D.; de Rodriguez, A.; Gomez-Sanchez, C.E. Regulation of 11beta-hydroxysteroid dehydrogenase enzymes in the rat kidney by estradiol (2003), Am. J. Physiol., 285, E272-279.
[Holmes 2003] Holmes, M.C.; Yau, J.L.W.; Kotelevtsev, Y.; Mullins, J.J.; Seckl, J.R. 11beta-Hydroxysteroid dehydrogenases in the brain: two enzymes two roles (2003), Ann. N. Y. Acad. Sci., 1007, 357-366.
[Schipper 2004] Schipper, L.; Spee, B.; Rothuizen, J.; Woutersen-van Nijnanten, F.; Fink-Gremmels, J. Characterisation of 11beta-hydroxysteroid dehydrogenases in feline kidney and liver (2004), Biochim. Biophys. Acta, 1688, 68-77.
[Zbankova 2004] Zbankova, S.; Bryndova, J.; Kment, M.; Pacha, J. Expression of 11beta-hydroxysteroid dehydrogenase types 1 and 2 in colorectal cancer (2004), Cancer Lett., 210, 95-100.
[Waddell 2003] Waddell, B.J.; Hisheh, S.; Krozowski, Z.S.; Burton, P.J. Localization of 11beta-hydroxysteroid dehydrogenase types 1 and 2 in the male reproductive tract (2003), Endocrinology, 144, 3101-3106.
[Zallocchi 2004] Zallocchi, M.L.; Matkovic, L.; Calvo, J.C.; Damasco, M.C. Adrenal gland involvement in the regulation of renal 11beta-hydroxysteroid dehydrogenase 2 (2004), J. Cell. Biochem., 92, 591-602.
[Burton 2002] Burton, P.J.; Waddell, B.J. Myometrial expression of 11beta-hydroxysteroid dehydrogenase type 2 in rat pregnancy (2002), J. Endocrinol., 172, 519-526.
[Gomez-Sanchez 2003b] Gomez-Sanchez, E.P.; Venkataseshu, G.; Chen, Y.J.; Liu, Y.; Zhou, M.Y.; Toroslu, C.; Romero, D.G.; Hughson, M.D.; de Rodriguez, A.; Gomez-Sanchez, C.E. Regulation of 11beta-hydroxysteroid dehydrogenase enzymes in the rat kidney by estradiol (2003), Am. J. Physiol. Endocrinol. Metab., 285, E272-E279.
[Kossintseva 2006] Kossintseva, I.; Wong, S.; Johnstone, E.; Guilbert, L.; Olson, D.M.; Mitchell, B.F. Proinflammatory cytokines inhibit human placental 11beta-hydroxysteroid dehydrogenase type 2 activity through Ca2+ and cAMP pathways (2006), Am. J. Physiol. Endocrinol. Metab., 290, E282-E288.
[Garbrecht 2006] Garbrecht, M.R.; Schmidt, T.J.; Krozowski, Z.S.; Snyder, J.M. 11beta-Hydroxysteroid dehydrogenase type 2 and the regulation of surfactant protein A by dexamethasone metabolites (2006), Am. J. Physiol. Endocrinol. Metab., 290, E653-E660.
[Denari 2005] Denari, D.; Ceballos, N.R. Seasonal changes in the activity of 11 beta-hydroxysteroid dehydrogenase in toad testes (2005), Ann. N. Y. Acad. Sci., 1040, 297-300.
[Basu 2006] Basu, R.; Edgerton, D.S.; Singh, R.J.; Cherrington, A.; Rizza, R.A. Splanchnic cortisol production in dogs occurs primarily in the liver: evidence for substantial hepatic specific 11beta hydroxysteroid dehydrogenase type 1 activity (2006), Diabetes, 55, 3013-3019.
[Groyer 2006] Groyer, G.; Eychenne, B.; Girard, C.; Rajkowski, K.; Schumacher, M.; Cadepond, F. Expression and functional state of the corticosteroid receptors and 11 beta-hydroxysteroid dehydrogenase type 2 in Schwann cells (2006), Endocrinology, 147, 4339-4350.
[Ozaki 2006] Ozaki, Y.; Higuchi, M.; Miura, C.; Yamaguchi, S.; Tozawa, Y.; Miura, T. Roles of 11beta-hydroxysteroid dehydrogenase in fish spermatogenesis (2006), Endocrinology, 147, 5139-5146.
[Ohshima 2005] Ohshima, M.; Ohno, S.; Nakajin, S. Inhibitory effects of some possible endocrine-disrupting chemicals on the isozymes of human 11beta-hydroxysteroid dehydrogenase and expression of their mRNA in gonads and adrenal glands (2005), Environ. Sci., 12, 219-230.
[Claus 2005] Claus, R.; Wagner, A.; Lambert, T. Characterization of 11beta-hydroxysteroid dehydrogenase activity in testicular tissue of control and GnRH-immunized boars as a possible regulator of spermatogenesis (2005), Exp. Clin. Endocrinol. Diabetes, 113, 262-267.
[Carvajal 2005] Carvajal, C.A.; Romero, D.G.; Mosso, L.M.; Gonzalez, A.A.; Campino, C.; Montero, J.; Fardella, C.E. Biochemical and genetic characterization of 11 beta-hydroxysteroid dehydrogenase type 2 in low-renin essential hypertensives (2005), J. Hypertens., 23, 71-77.
[Arampatzis 2005] Arampatzis, S.; Kadereit, B.; Schuster, D.; Balazs, Z.; Schweizer, R.A.; Frey, F.J.; Langer, T.; Odermatt, A. Comparative enzymology of 11beta-hydroxysteroid dehydrogenase type 1 from six species (2005), J. Mol. Endocrinol., 35, 89-101.
[Mazancova 2005] Mazancova, K.; Kopecky, M.; Miksik, I.; Pacha, J. 11beta-Hydroxysteroid dehydrogenase in the heart of normotensive and hypertensive rats (2005), J. Steroid Biochem. Mol. Biol., 94, 273-277.
[Latif 2005] Latif, S.A.; Pardo, H.A.; Hardy, M.P.; Morris, D.J. Endogenous selective inhibitors of 11beta-hydroxysteroid dehydrogenase isoforms 1 and 2 of adrenal origin (2005), Mol. Cell. Endocrinol., 243, 43-50.
[Temkin 2006] Temkin, S.; Nacharaju, V.L.; Hellman, M.; Lee, Y.C.; Abulafia, O. Type 2 11beta-hydroxysteroid dehydrogenase activity in human ovarian cancer (2006), Steroids, 7, 1019-1023.
[Sadosky 2008] Sadosky, P.W.; Scammell, J.G. Increased production of 11beta-hydroxysteroid dehydrogenase type 2 in the kidney microsomes of squirrel monkeys (Saimiri spp.) (2008), Comp. Med., 58, 180-187.
[Balazs 2008] Balazs, Z.; Schweizer, R.A.; Frey, F.J.; Rohner-Jeanrenaud, F.; Odermatt, A. DHEA induces 11 -HSD2 by acting on CCAAT/enhancer-binding proteins (2008), J. Am. Soc. Nephrol., 19, 92-101.
[Jang 2007] Jang, C.; Obeyesekere, V.R.; Dilley, R.J.; Krozowski, Z.; Inder, W.J.; Alford, F.P. Altered activity of 11beta-hydroxysteroid dehydrogenase types 1 and 2 in skeletal muscle confers metabolic protection in subjects with type 2 diabetes (2007), J. Clin. Endocrinol. Metab., 92, 3314-3320.
[Sloboda 2008] Sloboda, D.M.; Moss, T.J.; Li, S.; Matthews, S.G.; Challis, J.R.; Newnham, J.P. Expression of glucocorticoid receptor, mineralocorticoid receptor, and 11beta-hydroxysteroid dehydrogenase 1 and 2 in the fetal and postnatal ovine hippocampus: ontogeny and effects of prenatal glucocorticoid exposure (2008), J. Endocrinol., 197, 213-220.
[Gong 2008a] Gong, R.; Morris, D.J.; Brem, A.S. Human renal 11beta-hydroxysteroid dehydrogenase 1 functions and co-localizes with COX-2 (2008), Life Sci., 82, 631-637.
[Garbrecht 2007] Garbrecht, M.R.; Klein, J.M.; McCarthy, T.A.; Schmidt, T.J.; Krozowski, Z.S.; Snyder, J.M. 11-beta Hydroxysteroid dehydrogenase type 2 in human adult and fetal lung and its regulation by sex steroids (2007), Pediatr. Res., 62, 26-31.
[Chandras 2007] Chandras, C.; Harris, T.E.; Bernal, A.L.; Abayasekara, D.R.; Michael, A.E. PTGER1 and PTGER2 receptors mediate regulation of progesterone synthesis and type 1 11beta-hydroxysteroid dehydrogenase activity by prostaglandin E2 in human granulosa-lutein cells (2007), J. Endocrinol., 194, 595-602.
[Milagro 2007] Milagro, F.I.; Campion, J.; Martinez, J.A. 11-Beta hydroxysteroid dehydrogenase type 2 expression in white adipose tissue is strongly correlated with adiposity (2007), J. Steroid Biochem. Mol. Biol., 104, 81-84.
[Honda 2008] Honda, Y.; Ohno, S.; Nakajin, S. Leydig cells from neonatal pig testis abundantly express 11beta-hydroxysteroid dehydrogenase (11beta-HSD) type 2 and effectively inactivate cortisol to cortisone (2008), J. Steroid Biochem. Mol. Biol., 108, 91-101.
[Sakumoto 2008] Sakumoto, R.; Ito, S.; Okuda, K. Changes in expression of 11beta-hydroxysteroid dehydrogenase type-1, type-2 and glucocorticoid receptor mRNAs in porcine corpus luteum during the estrous cycle (2008), Mol. Reprod. Dev., 75, 925-930.
[Sharp 2007] Sharp, V.; Thurston, L.M.; Fowkes, R.C.; Michael, A.E. 11Beta-hydroxysteroid dehydrogenase enzymes in the testis and male reproductive tract of the boar (Sus scrofa domestica) indicate local roles for glucocorticoids in male reproductive physiology (2007), Reproduction, 134, 473-482.
[Klusonova 2008] Klusonova, P.; Kucka, M.; Miksik, I.; Bryndova, J.; Pacha, J. Chicken 11beta-hydroxysteroid dehydrogenase type 2: partial cloning and tissue distribution (2008), Steroids, 73, 348-355.
[Hong 2009] Hong, D.; Li, X.W.; Lian, Q.Q.; Lamba, P.; Bernard, D.J.; Hardy, D.O.; Chen, H.X.; Ge, R.S. Mono-(2-ethylhexyl) phthalate (MEHP) regulates glucocorticoid metabolism through 11beta-hydroxysteroid dehydrogenase 2 in murine gonadotrope cells (2009), Biochem. Biophys. Res. Commun., 389, 305-309.
[Zhao 2010] Zhao, B.; Chu, Y.; Huang, Y.; Hardy, D.O.; Lin, S.; Ge, R.S. Structure-dependent inhibition of human and rat 11beta-hydroxysteroid dehydrogenase 2 activities by phthalates (2010), Chem. Biol. Interact., 183, 79-84.
[Mericq 2009] Mericq, V.; Medina, P.; Kakarieka, E.; Marquez, L.; Johnson, M.C.; Iniguez, G. Differences in expression and activity of 11beta-hydroxysteroid dehydrogenase type 1 and 2 in human placentas of term pregnancies according to birth weight and gender (2009), Eur. J. Endocrinol., 161, 419-425.
[Chen 2009] Chen, B.B.; Lin, H.; Hu, G.X.; Su, Y.; Zhou, H.Y.; Lian, Q.Q.; Cai, H.; Hardy, D.O.; Gu, D.Y.; Ge, R.S. The (+)- and (-)-gossypols potently inhibit human and rat 11beta-hydroxysteroid dehydrogenase type 2 (2009), J. Steroid Biochem. Mol. Biol., 113, 177-181.
[Sharp 2009] Sharp, V.; Thurston, L.M.; Fowkes, R.C.; Michael, A.E. Expression and activities of 11betaHSD enzymes in the testes and reproductive tracts of sexually immature male pigs (2009), J. Steroid Biochem. Mol. Biol., 115, 98-106.
[Chapman 2009] Chapman, K.E.; Coutinho, A.E.; Gray, M.; Gilmour, J.S.; Savill, J.S.; Seckl, J.R. The role and regulation of 11beta-hydroxysteroid dehydrogenase type 1 in the inflammatory response (2009), Mol. Cell. Endocrinol., 301, 123-131.
[Gong 2008b] Gong, R.; Morris, D.J.; Brem, A.S. Variable expression of 11beta Hydroxysteroid dehydrogenase (11beta-HSD) isoforms in vascular endothelial cells (2008), Steroids, 73, 1187-1196.
[Kim 2010] Kim, C.H.; Cho, Y.S. Selection and optimization of MCF-7 cell line for screening selective inhibitors of 11beta-hydroxysteroid dehydrogenase 2 (2010), Cell Biochem. Funct., 28, 440-447.
[Xu 2009] Xu, D.; Sheng, Y.; Zhou, Z.Y.; Liu, R.; Leng, Y.; Liu, J.K. Sesquiterpenes from cultures of the basidiomycete Clitocybe conglobata and their 11 beta-hydroxysteroid dehydrogenase inhibitory activity (2009), Chem. Pharm. Bull., 57, 433-435.
[Zhang 2010] Zhang, L.; Shen, Y.; Wang, F.; Leng, Y.; Liu, J.K. Rare merosesquiterpenoids from basidiomycete Craterellus odoratus and their inhibition of 11beta-hydroxysteroid dehydrogenases (2010), Phytochemistry, 71, 100-103.
[Guan 2013] Guan, H.; Sun, K.; Yang, K. The ERK1/2 signaling pathway regulates 11beta-hydroxysteroid dehydrogenase type 2 expression in human trophoblast cells through a transcriptional mechanism (2013), Biol. Reprod., 89, 92 .
[Green 2015] Green, B.B.; Armstrong, D.A.; Lesseur, C.; Paquette, A.G.; Guerin, D.J.; Kwan, L.E.; Marsit, C.J. The role of placental 11-beta hydroxysteroid dehydrogenase type 1 and type 2 methylation on gene expression and infant birth weight (2015), Biol. Reprod., 92, 149 .
[Ergang 2014] Ergang, P.; Kuzelova, A.; Sotak, M.; Klusonova, P.; Makal, J.; Pacha, J. Distinct effect of stress on 11beta-hydroxysteroid dehydrogenase type 1 and corticosteroid receptors in dorsal and ventral hippocampus (2014), Physiol. Res., 63, 255-261 .
[Heussner 2016] Heussner, K.; Ruebner, M.; Huebner, H.; Rascher, W.; Menendez-Castro, C.; Hartner, A.; Fahlbusch, F.B.; Rauh, M. Species differences of 11beta-hydroxysteroid dehydrogenase type 2 function in human and rat term placenta determined via LC-MS/MS (2016), Placenta, 37, 79-84 .
[Huebner 2021] Huebner, H.; Heussner, K.; Ruebner, M.; Schmid, M.; Nadal, J.; Woelfle, J.; Hartner, A.; Menendez-Castro, C.; Rauh, M.; Beckmann, M.W.; Kehl, S.; Fahlbusch, F.B. Influence of labor on direct and indirect determinants of placental 11beta-hydroxysteroid dehydrogenase activity (2021), Arch. Gynecol. Obstet., 303, 401-408 .